EC 2.7.11.16: G-protein-coupled receptor kinase (BRENDA) (part 3 of 3)

Homan, K.T.; Waldschmidt, H.V.; Glukhova, A.; Cannavo, A.; Song, J.; Cheung, J.Y.; Koch, W.J.; Larsen, S.D.; Tesmer, J.J. Crystal structure of G protein-coupled receptor kinase 5 in complex with a rationally designed inhibitor (2015), J. Biol. Chem., 290, 20649-20659.
Organisms: Bos taurus
Protein: GRK5 (P43249)
Natural substrates and products: ATP + [G-protein-coupled receptor] -> ADP + [G-protein-coupled receptor]phosphate
Inhibitors (-): balanol; CCG215022; GSK180736A; paroxetine; Takeda103A
Localisation: nucleus
Source tissue: cardiomyocyte
Crystal structure: in complex with CCG215022, hanging drop vapor diffusion method, using 100 mM HEPES, pH 7.5, 4% (v/v) ethylene glycol, and 12% (w/v) PEG3350
Purification: Ni-NTA column chromatography and S200 gel filtration
Names used: G protein-coupled receptor kinase 5; GRK5

Park, C.H.; Lee, J.H.; Lee, M.Y.; Lee, J.H.; Lee, B.H.; Oh, K.S. A novel role of G protein-coupled receptor kinase 5 in urotensin II-stimulated cellular hypertrophy in H9c2UT cells (2016), Mol. Cell. Biochem., 422, 151-160.
Organisms: Rattus norvegicus
Protein: Grk5 (Q62833)
Inhibitors (-): amlexanox (selective inhibitor)
Function: physiological function (the enzyme plays a role in urotensin II-mediated cellular hypertrophy via activation of nuclear factor-kappaB and histone deacetylase 5)
Source tissue: cardiomyocyte; H9c2 cell
Names used: G protein-coupled receptor kinase 5; GRK5

Johnson, L.R.; Robinson, J.D.; Lester, K.N.; Pitcher, J.A. Distinct structural features of G protein-coupled receptor kinase 5 (GRK5) regulate its nuclear localization and DNA-binding ability (2013), PLoS ONE, 8, e62508.
Organisms: Homo sapiens
Protein: GRK5 (P34947)
Natural substrates and products: ATP + [G-protein-coupled receptor] -> ADP + [G-protein-coupled receptor]phosphate
Substrates and products: isoform GRK5 binds DNA in vitro
Localisation: nucleus
Source tissue: HEp-2 cell
Names used: G protein-coupled receptor kinase 5; GRK5

Rowlands, R.A.; Cato, M.C.; Waldschmidt, H.V.; Bouley, R.A.; Chen, Q.; Avramova, L.; Larsen, S.D.; Tesmer, J.J.G.; White, A.D. Structure-based design of selective, covalent G protein-coupled receptor kinase 5 inhibitors (2019), ACS Med. Chem. Lett., 10, 1628-1634 .
Organisms: Homo sapiens
Protein: GRK5 (P34947)
Substrates and products: ATP + porcine brain tubulin -> ADP + phosphorylated porcine brain tubulin
Metals and ions: Mg2+ (10 mM used in assay conditions)
Inhibitors (-): CCG-265328; GSK1326255A; GSK1713088A; GSK2163632A; not inhibited by CCG-262604, CCG-263045, CCG-258904, and CCG-263115
IC50: 0.0011 mM for CCG-265328 (at pH 7.5, and temperature not specified in the publication); 0.0025 mM for GSK1326255A (at pH 7.5, and temperature not specified in the publication); 0.0032 mM for GSK2163632A (at pH 7.5, and temperature not specified in the publication); 0.0032 mM for GSK1713088A (at pH 7.5, and temperature not specified in the publication)
Localisation: nucleus
Subunits: x * 68882, calculated from amino acid sequence
Names used: G protein-coupled receptor kinase 5; GRK5

Zeng, X.; Chen, S.; Gao, Q.; Zong, W.; Jiang, D.; Zeng, G.; Zhou, L.; Chen, L.; Luo, W.; Xiao, J.; Xiao, B.; Ouyang, D.; Hu, K. The expression of G protein-coupled receptor kinase 5 and its interaction with dendritic marker microtubule-associated protein-2 after status epilepticus (2017), Epilepsy Res., 138, 62-70 .
Organisms: Rattus norvegicus
Protein: Grk5 (Q62833)
Natural substrates and products: ATP + [G-protein-coupled receptor] -> ADP + [G-protein-coupled receptor] phosphate
Function: physiological function (the enzyme is probably associated with dendritic formation in post-status epilepticus hippocampus)
Expression: up-regulated (enzyme expression is significantly up-regulated in the hippocampal CA1, DG, and H areas at 7 days and 14 days after status epilepticus)
Source tissue: hippocampus
Names used: G protein-coupled receptor kinase 5; GRK5

Yao, S.; Wu, D.; Chen, J.; Wang, P.; Lv, X.; Huang, J. Hypermethylation of the G protein-coupled receptor kinase 6 (GRK6) promoter inhibits binding of C/EBPalpha, and GRK6 knockdown promotes cell migration and invasion in lung adenocarcinoma cells (2019), FEBS Open Bio, 9, 605-617 .
Organisms: Homo sapiens
Protein: GRK6 (P43250)
Natural substrates and products: ATP + [G protein-coupled receptor] -> ADP + [G protein-coupled receptor]phosphate
Function: malfunction (isoform GRK6 knockdown promotes cell migration and invasion in lung adenocarcinoma cells); physiological function (isoform GRK6 regulates epithelial-mesenchymal transition phenotypes and matrix metalloproteinase expression. Hypermethylation of the GRK6 gene promoter suppresses binding of CCAAT/enhancer-binding protein-alpha, thereby contributing to the promotion of cell migration and invasion in lung adenocarcinoma)
Expression: down-regulated (isoform GRK6 is significantly downregulated in lung adenocarcinoma tissues. Inhibition of CCAAT/enhancer-binding protein-alpha significantly inhibits isoform GRK6 expression); up-regulated (treatment with 5-aza-2'-deoxycytidine significantly enhances isoform GRK6 gene expression. Overexpression of C/EBPalpha significantly promotes isoform GRK6 expression)
Source tissue: A-427 cell; A-549 cell; lung adenocarcinoma cell; NCI-H1299 cell
Application: medicine (low expression levels of isoform GRK6 are correlated with poor survival prognosis in patients with lung adenocarcinoma)
Names used: G protein-coupled receptor kinase 6; GRK6

Lagman, J.; Sayegh, P.; Lee, C.S.; Sulon, S.M.; Jacinto, A.Z.; Sok, V.; Peng, N.; Alp, D.; Benovic, J.L.; So, C.H. G protein-coupled receptor kinase 5 modifies cancer cell resistance to paclitaxel (2019), Mol. Cell. Biochem., 461, 103-118 .
Organisms: Homo sapiens
Protein: GRK5 (P34947)
Natural substrates and products: ATP + [G-protein-coupled receptor] -> ADP + [G-protein-coupled receptor] phosphate
Substrates and products: ATP + histone deacetylase 6 -> ADP + phosphorylated histone deacetylase 6 (the enzyme phosphorylates histone deacetylase 6 at Ser21 to promote its deacetylase activity)
Function: physiological function (enzyme-histone deacetylase 6 interaction contributes to paclitaxel resistance in cancer cells)
Source tissue: breast cancer cell; cervical carcinoma cell; HeLa cell; MDA-MB-231 cell
Subunits: x * 75000, SDS-PAGE
Application: medicine (reducing enzyme protein expression in HeLa cells increases its sensitivity to paclitaxel and docetaxel and increases apoptosis in response to paclitaxel treatment)
Names used: G protein-coupled receptor kinase 5; GRK5

Wu, W.; Sung, C.C.; Yu, P.; Li, J.; Chung, K.K.K. S-nitrosylation of G protein-coupled receptor kinase 6 and casein kinase 2 alpha modulates their kinase activity toward alpha-synuclein phosphorylation in an animal model of Parkinsons disease (2020), PLoS ONE, 15, e0232019 .
Organisms: Homo sapiens
Protein: GRK6 (P43250)
Natural substrates and products: ATP + [alpha-synuclein] -> ADP + [alpha-synuclein]phosphate (the enzyme phosphorylates alpha-synuclein at Ser129)
Source tissue: brain
Post-translational modification: nitrosylation (S-nitrosylation of isoform GRK6 by nitric oxide enhances the kinase activity towards the phosphorylation of alpha-synuclein)
Cloning: expressed in Mus musculus and HEK-293T cells
Names used: G protein-coupled receptor kinase 6; GRK6

Beyett, T.; Chen, Q.; Labudde, E.; Krampen, J.; Sharma, P.; Tesmer, J. Characterization of a hyperphosphorylated variant of G protein-coupled receptor kinase 5 expressed in E. coli (2020), Protein Expr. Purif., 168, 105547 .
Organisms: Homo sapiens
Protein: GRK5 (P34947)
Substrates and products: ATP + rhodopsin -> ADP + phosphorylated rhodopsin
Inhibitors (-): CCG-215022
KM: 0.0012 mM for rhodopsin (recombinant mutant enzyme T10A, at pH 8.0 and 25°C); 0.0018 mM for rhodopsin (recombinant wild type enzyme, at pH 8.0 and 25°C); 0.014 mM for ATP (recombinant mutant enzyme T10A, at pH 8.0 and 25°C); 0.014 mM for ATP (recombinant wild type enzyme, at pH 8.0 and 25°C); 0.02 mM for ATP (recombinant mutant enzyme S500A, at pH 8.0 and 25°C)
kcat/KM: 2.9 mM-1 s-1 for rhodopsin (recombinant wild type enzyme, at pH 8.0 and 25°C); 4.1 mM-1 s-1 for ATP (recombinant mutant enzyme S500A, at pH 8.0 and 25°C); 5.9 mM-1 s-1 for ATP (recombinant wild type enzyme, at pH 8.0 and 25°C); 6.5 mM-1 s-1 for rhodopsin (recombinant mutant enzyme T10A, at pH 8.0 and 25°C); 8.7 mM-1 s-1 for ATP (recombinant mutant enzyme T10A, at pH 8.0 and 25°C)
Post-translational modification: phosphoprotein (the enzyme is hyperphosphorylated)
Variants: S500A (the mutant shows decreased activity compared to the wild type enzyme); T10A (the mutant shows increased activity compared to the wild type enzyme)
Subunits: monomer (1 * 70000, SDS-PAGE); monomer (1 * 68824, mass spectrometry)
Cloning: expressed in Escherichia coli BL21 Rosetta cells
Purification: HiTrap S column chromatography and HiTrap Q column chromatography
Names used: G protein-coupled receptor kinase 5; GRK5

Lessel, D.; Muhammad, T.; Casar Tena, T.; Moepps, B.; Burkhalter, M.D.; Hitz, M.P.; Toka, O.; Rentzsch, A.; Schubert, S.; Schalinski, A.; Bauer, U.M.; Kubisch, C.; Ware, S.M.; Philipp, M. The analysis of heterotaxy patients reveals new loss-of-function variants of GRK5 (2016), Sci. Rep., 6, 33231 .
Organisms: Homo sapiens
Protein: GRK5 (P34947)
Natural substrates and products: ATP + [G-protein-coupled receptor] -> ADP + [G-protein-coupled receptor] phosphate
Function: malfunction (enzyme dysfunction is associated with congenital heart defects)
Localisation: membrane (cytosolic side of the plasma membrane)
Variants: G298S (the complete loss-of-function variant is identified in heterotaxy patients); Q41L (the variant is identified in heterotaxy patients); R304C (the variant is identified in heterotaxy patients); T425M (the variant is identified in heterotaxy patients)
Cloning: expressed in HEK293 cells and fertilized eggs from Danio rerio
Names used: G protein-coupled receptor kinase 5; GRK5